MIR4747 (Homo sapiens): relations recorded in Comparative Toxicogenomics Database

MIR4747 is affected by sodium arsenite [PMID 25879800, 28972549]; zearalenone [PMID 36828454].